Mexiletine
Canis lupus familiaris, Comparative Toxicogenomics Database, MeSH D008801

Interactions in context:
- ABCB1 mutant form results in increased susceptibility to Mexiletine (PMID 16594604)

Effects on cell and tissue processes:
- Mexiletine results in increased regulation of blood pressure, in Arteries (PMID 2457760)
- Mexiletine inhibits the reaction [Cisapride results in decreased regulation of heart rate], in Heart (PMID 11001179)
- Mexiletine results in increased regulation of heart rate, in Heart (PMID 2457760)
